# rpsD

Organism: Bacillus subtilis 168
Source: DBTBS 4.1

Genes
Genes Synonyms Direction Genome position Function COG ID
rpsD
+ 3035730..3036332 COG0522J

Operon evidence: Northern blotting (0.8 kb transcript)
Reference: Grundy FJ & Henkin TM (1990)

Promoters

Binding factor Regulation Location Absolute position Binding seq.(cis-element) Experimental evidence
SigA Promoter -47:+17 3035501..3035564 TGGAGGAATGGTTGACTTCAAAACAAATAAATTATATAATGACCTTTGTGTGAAATATTGCAGC Grundy FJ, et al. (1990): PE

Terminator

Terminator sequence Absolute position Position from stop codon Free energy [kcal/mol] Downstream of
AAAAACCCCTGCCGCTATGCGGTCGGGGTTTTTTTATCGGCTT
     >>>>>>>>>>   <<<<<<<<<<
3036345..3036367
13..35
-17.3
rpsD
